The Phage Portal Protein 1 (PPP1) Family (TC 1.W.1)
===================================================

Transporter Classification Database family. Class 1: Channels/Pores; subclass 1.W: . Superfamily: Phage Portal Protein (PPP) Superfamily. 9 transport systems.

1.W.1.1.1  Samonella phage P22 portal protein 1 of 725 aas and no TMSs. It forms a dodecameric ring structure and plays an important role in ejection of the phage DNA, through the cell envelope, into the host cell cytoplasm (Lokareddy et al. 2017). See family description for more details.
  Example: Portal protein of Salmonella phage P22
  Substrates: nucleic acid, deoxyribonucleic acid
  Protein: 1 (P26744) - Portal protein - Salmonella phage P22 (Bacteriophage P22) - Virion
  Structures: 3LJ5, 4V4K, 5GAI, 5JJ1, 5JJ3

1.W.1.1.2  Phage portal protein of 703 aas.
  Example: PP of EBPR podovirus 1
  Substrates: deoxyribonucleic acid
  Protein: AEI70877.1 - portal protein - EBPR podovirus 1

1.W.1.1.3  Phage portal protein of 623 aas
  Example: Portal protein of Bartonella alsatica
  Substrates: deoxyribonucleic acid
  Protein: WP_005866925.1 - phage portal protein - Bartonella alsatica

1.W.1.1.4  Portal protein of 749 aas
  Example: PP of Comamonas testosteroni
  Protein: WP_149357188.1 - hypothetical protein - Comamonas testosteroni

1.W.1.1.5  Coil containing protein of 696 aa
  Example: Coil-containing protein of Vibrio phage 1.205.O.
  Substrates: deoxyribonucleic acid
  Protein: AUR95278.1 - coil containing protein - Vibrio phage 1.205.O._10N.222.51.A7

1.W.1.1.6  Putative phage portal protein of 701 aa
  Example: PPP of a prokaryotic dsDNA virus
  Substrates: deoxyribonucleic acid
  Protein: QDP46074.1 - putative portal protein - Prokaryotic dsDNA virus sp.

1.W.1.1.7  Uncharacterized protein of 697 aas
  Example: UP of Tatlockia micdadei
  Protein: WP_045099278.1 - hypothetical protein - Tatlockia micdadei

1.W.1.1.8  Portal protein p19 of 750 aas. This protein reveals good extensive similarity with other members of the subfamily with TC#s 1.W.1.1, but also with the hydrophilic domain of TC# 1.W.1.2.1 (e-11). The N-terminal hydrophobic domain is lacking in this protein.
  Example: PP of Acinetobacter harbinensis
  Protein: WP_039622912.1 - portal protein p19 - Acinetobacter harbinensis

1.W.1.1.9  Uncharacterized protein of 613 aas.
  Example: UP of Fibrobacter sp. UWP2
  Protein: WP_073187488.1 - hypothetical protein - Fibrobacter sp. UWP2